Pathway: peptidoglycan biosynthesis
Organism: Cutibacterium acnes (strain DSM 16379 / KPA171202) (Propionibacterium acnes)

Class: Cell wall biogenesis

Member: Phospho-N-acetylmuramoyl-pentapeptide-transferase, gene mraY (PPA0755), UniProt Q6A9Q5, EC 2.7.8.13
  UDP-N-acetyl-alpha-D-muramoyl-L-alanyl-gamma-D-glutamyl-meso-2,6-diaminopimeloyl-D-alanyl-D-alanine + di-trans,octa-cis-undecaprenyl phosphate = di-trans,octa-cis-undecaprenyl diphospho-N-acetyl-alpha-D-muramoyl-L-alanyl-D-glutamyl-meso-2,6-diaminopimeloyl-D-alanyl-D-alanine + UMP [RHEA:28386]
  Cofactors: Mg(2+)
  Location: Cell membrane; Multi-pass membrane protein
  Evidence for the pathway: by sequence model
Member: UDP-N-acetylenolpyruvoylglucosamine reductase, gene murB (PPA1894), UniProt Q6A6J8, EC 1.3.1.98
  UDP-N-acetyl-alpha-D-muramate + NADP(+) = UDP-N-acetyl-3-O-(1-carboxyvinyl)-alpha-D-glucosamine + NADPH + H(+) [RHEA:12248]
  Cofactors: FAD
  Location: Cytoplasm
  Function: Cell wall formation.
  Evidence for the pathway: by sequence model
Member: UDP-N-acetylmuramate--L-alanine ligase, gene murC (PPA0759), UniProt Q6A9Q1, EC 6.3.2.8
  UDP-N-acetyl-alpha-D-muramate + L-alanine + ATP = UDP-N-acetyl-alpha-D-muramoyl-L-alanine + ADP + phosphate + H(+) [RHEA:23372]
  Location: Cytoplasm
  Evidence for the pathway: by sequence model
Member: UDP-N-acetylmuramoylalanine--D-glutamate ligase, gene murD (PPA0756), UniProt Q6A9Q4, EC 6.3.2.9
  UDP-N-acetyl-alpha-D-muramoyl-L-alanine + D-glutamate + ATP = UDP-N-acetyl-alpha-D-muramoyl-L-alanyl-D-glutamate + ADP + phosphate + H(+) [RHEA:16429]
  Location: Cytoplasm
  Function: Cell wall formation. Catalyzes the addition of glutamate to the nucleotide precursor UDP-N-acetylmuramoyl-L-alanine (UMA).
  Evidence for the pathway: by sequence model
Member: UDP-N-acetylglucosamine--N-acetylmuramyl-(pentapeptide) pyrophosphoryl-undecaprenol N-acetylglucosamine transferase, gene murG (PPA0758), UniProt Q6A9Q2, EC 2.4.1.227
  di-trans,octa-cis-undecaprenyl diphospho-N-acetyl-alpha-D-muramoyl-L-alanyl-D-glutamyl-meso-2,6-diaminopimeloyl-D-alanyl-D-alanine + UDP-N-acetyl-alpha-D-glucosamine = di-trans,octa-cis-undecaprenyl diphospho-[N-acetyl-alpha-D-glucosaminyl-(1->4)]-N-acetyl-alpha-D-muramoyl-L-alanyl-D-glutamyl-meso-2,6-diaminopimeloyl-D-alanyl-D-alanine + UDP + H(+) [RHEA:31227]
  Location: Cell membrane; Peripheral membrane protein; Cytoplasmic side
  Function: Cell wall formation. Catalyzes the transfer of a GlcNAc subunit on undecaprenyl-pyrophosphoryl-MurNAc-pentapeptide (lipid intermediate I) to form undecaprenyl-pyrophosphoryl-MurNAc-(pentapeptide)GlcNAc (lipid intermediate II).
  Evidence for the pathway: by sequence model
